SBML model, repository sybila/biodivine-boolean-models: HIV-1 interactions with T Cell Signalling Pathway (part 2 of 4)

Publication: PMID 25431332

Motivation: Human immunodeficiency virus type 1 (HIV-1) hijacks host cellular processes to replicate within its host. Through interactions with host proteins, it perturbs and interrupts signaling pathways that alter key cellular functions. Although networks of viral–host interactions have been relatively well characterized, the dynamics of the perturbation process is poorly understood. Dynamic models of infection have the potential to provide insights into the HIV-1 host interaction. Results: We employed a logical signal flow network to model the dynamic interactions between HIV-1 proteins and key human signal transduction pathways necessary for activation of CD4+ T lymphocytes. We integrated viral–host interaction and host signal transduction data into a dynamic logical model comprised of 137 nodes (16 HIV-1 and 121 human proteins) and 336 interactions collected from the HIV-1 Human Interaction Database. The model reproduced expected patterns of T-cell activation, co-stimulation and co-inhibition. After simulations, we identified 26 host cell factors, including MAPK1&3, Ikkb-Ikky-Ikka and PKA, which contribute to the net activation or inhibition of viral proteins. Through in silico knockouts, the model identified a further nine host cell factors, including members of the PI3K signalling pathway that are essential to viral replication. Simulation results intersected with the findings of three siRNA gene knockout studies and identified potential drug targets. Our results demonstrate how viral infection causes the cell to lose control of its signalling system. Logical Boolean modelling therefore provides a useful approach for analysing the dynamics of host–viral interactions with potential applications for drug discovery.

- gp120: symbol S_44; in cytosol; initial 0; levels 0-1. HIV-1 Surface protein UniProt ID: R4GRV3
- FYN: symbol S_45; in cytosol; initial 0; levels 0-1. FYN oncogene related to SRC, FGR, YES
- Rik: symbol S_46; in cytosol; initial 0; levels 0-1. TXK tyrosine kinase UniProt ID: P42681 Gene Nam
- PIP3: symbol S_47; in cytosol; initial 0; levels 0-1. Phosphatidylinositol (3,4,5)-trisphosphate Molecular Formula: C
- AC: symbol S_48; in cytosol; initial 0; levels 0-1. adenylate cyclase
- DGK: symbol S_50; in cytosol; initial 0; levels 0-1. There are several different individual diacylglycerol kinases. Diacylglycerol kinase alpha, UniProt ID: P23743 Diacylglycero
- MAP3K1_Mlk3: symbol S_51; in cytosol; initial 0; levels 0-1. mitogen-activated protein kinase kinase kinase 11 UniProt ID: Q16584 Gene Name: MAP3K11 Gen
- PRKCZPar3Tiam1: symbol S_52; in cytosol; initial 0; levels 0-1. PRKCZPar3Tiam1 Complex
- PRKCZ: symbol S_53; in cytosol; initial 0; levels 0-1. protein kinase C, zeta UniProt ID: Q86YW0 Gene Name: PRKCZ
- PXN: symbol S_54; in cytosol; initial 0; levels 0-1. paxillin UniProt ID: P49023 G
- Ca2: symbol S_55; in cytosol; initial 0; levels 0-1
- IKB: symbol S_56; in cytosol; initial 0; levels 0-1. Represents the inhibitor of nuclear factor kappa-B. Inhibitor of nuclear factor kappa-B kinase subunit beta UniProt ID: O14920 Gene Name:&nb
- PTK2: symbol S_57; in cytosol; initial 0; levels 0-1. protein tyrosine kinase 2
- PTPN11_SHP2: symbol S_58; in cytosol; initial 0; levels 0-1. protein tyrosine phosphatase, non-receptor type 11 UniProt ID: Q06124
- SIT1: symbol S_59; in cytosol; initial 0; levels 0-1. signaling threshold regulating transmembrane adaptor 1
- p6: symbol S_60; in cytosol; initial 0; levels 0-1. HIV-1 p6
- VAV3: symbol S_61; in cytosol; initial 0; levels 0-1. Guanine nucleotide exchange factor VAV3 UniProt ID: Q9UKW4 Gene Name: VAV3
- CYC1: symbol S_62; in cytosol; initial 0; levels 0-1. Cytochrome c1, heme protein, mitochondrial UniProt ID: P08574
- CCR5_CXCR4: symbol S_63; in cytosol; initial 0; levels 0-1. Chemokine receptor complex C-C chemokine receptor type 5 (CCR5)
- NCF1: symbol S_64; in cytosol; initial 0; levels 0-1. neutrophil cytosolic factor 1 UniProt ID: P14598
- PLCy1: symbol S_65; in cytosol; initial 0; levels 0-1. phospholipase C, gamma 1 UniProt ID: P08487 Gene Name: PLCG1
- IP3: symbol S_66; in cytosol; initial 0; levels 0-1. Inositol 1,4,5-trisphosphate Gene Name: IP3 Gene ID: 24019742
- PIP2: symbol S_67; in cytosol; initial 0; levels 0-1. Phosphatidylinositol diphosphate
- Ccblp: symbol S_68; in cytosol; initial 0; levels 0-1. Ccbl1 protein UniProt ID: Q05CI8
- tat: symbol S_69; in cytosol; initial 0; levels 0-1. HIV-1 Transcriptional transactivator UniP
- RASGRP2: symbol S_70; in cytosol; initial 0; levels 0-1. RAS guanyl releasing protein 2 (calcium and DAG-regulated) UniProt ID: Q
- RHOA: symbol S_71; in cytosol; initial 0; levels 0-1. Uniprot ID :P61586
- CD28: symbol S_74; in cytosol; initial 0; levels 0-1. T-cell-specific surface glycoprotein CD28
- Gai: symbol S_75; in cytosol; initial 0; levels 0-1. Guanine nucleotide binding protein (G protein) alpha
- MAPK1_3_Erk: symbol S_76; in cytosol; initial 0; levels 0-1. mitogen-activated protein kinase protein complex (Mapk1_Erk2)
- PI3K: symbol S_77; in cytosol; initial 0; levels 0-1. PIK3CA = phosphoinositide-3-kinase, catalytic, alpha polypeptide UniProt ID: P42336
- JAK3: symbol S_79; in cytosol; initial 0; levels 0-1. Janus kinase 3 [Homo sapiens (human)]
- FOS: symbol S_80; in cytosol; initial 0; levels 0-1. FBJ murine osteosarcoma viral oncogene homolog UniProt ID: P01100 Gene Name: FOS Gene ID: 2353
- GRAP2_GADS: symbol S_82; in cytosol; initial 0; levels 0-1. GRB2-related adaptor protein 2 UniProt ID: O75791 Ge
- Ikkb_Ikky_Ikka: symbol S_83; in cytosol; initial 0; levels 0-1. Inhibitor of kappa light polypeptide gene enhancer in B-cells, kinase alpha, beta, gamma complex alpha
- CARMA1BCL10MALT1: symbol S_84; in cytosol; initial 0; levels 0-1. CARD11: caspase recruitment domain family, member 11
- Gby: symbol S_86; in cytosol; initial 0; levels 0-1. guanine nucleotide binding protein (G protein) beta and gamma beta UniProt ID: P63244 Gene Name: GNAS Gene ID: 2778 gamma
- CD4: symbol S_87; in cytosol; initial 0; levels 0-1. T-cell surface glycoprotein CD4 UniProt ID: P01730
- CTLA4: symbol S_88; in cytosol; initial 0; levels 0-1. cytotoxic T-lymphocyte-associated protein 4 UniProt AccessionID: P16410 Gene Name: CTLA4
- PAK: symbol S_89; in cytosol; initial 0; levels 0-1. p21 protein (Cdc42/Rac)-activated kinase
- LAT: symbol S_90; in cytosol; initial 0; levels 0-1. Linker for Activation of T-cells UniProt ID: O43561 Gene Name: LAT Gene ID: 27040
- Sre: symbol S_91; in cytosol; initial 0; levels 0-1. Serum response factor UniProt ID: P1183
- PPP2R4_PP2A: symbol S_92; in cytosol; initial 0; levels 0-1. protein phosphatase 2A activator, regulatory subunit 4 UniProt ID: Q15
- MAP3K8_COT: symbol S_93; in cytosol; initial 0; levels 0-1. mitogen-activated protein kinase kinase kinase 8
- B_arrestin: symbol S_94; in cytosol; initial 0; levels 0-1. Beta-adrenergic receptor kinase 1 UniProt ID: P25098
- CaN: symbol S_95; in cytosol; initial 0; levels 0-1. Calcineurin protein phosphatase
- PDPK1: symbol S_96; in cytosol; initial 0; levels 0-1. 3-phosphoinositide dependent protein kinase UniProt ID: O15530
- CTNNB1_bcat: symbol S_97; in cytosol; initial 0; levels 0-1. Catenin (cadherin-associated protein) beta 1 UniProt ID: P35